RHEA:40315: glutaryl-CoA + O2 = (2E)-glutaconyl-CoA + H2O2

Left side:
- glutaryl-CoA [glutaryl-CoA(5−)]: CHEBI:57378; formula C26H37N7O19P3S, charge -5; SMILES CC(C)(COP(=O)([O-])OP(=O)([O-])OC[C@H]1O[C@@H](n2cnc3c(N)ncnc32)[C@H](O)[C@@H]1OP(=O)([O-])[O-])[C@@H](O)C(=O)NCCC(=O)NCCSC(=O)CCCC(=O)[O-]
- O2 [dioxygen]: CHEBI:15379; formula O2, charge 0; SMILES O=O
Right side:
- (2E)-glutaconyl-CoA [trans-4-carboxybut-2-enoyl-CoA(5−)]: CHEBI:57353; formula C26H35N7O19P3S, charge -5; SMILES CC(C)(COP(=O)([O-])OP(=O)([O-])OC[C@H]1O[C@@H](n2cnc3c(N)ncnc32)[C@H](O)[C@@H]1OP(=O)([O-])[O-])[C@@H](O)C(=O)NCCC(=O)NCCSC(=O)/C=C/CC(=O)[O-]
- H2O2 [hydrogen peroxide]: CHEBI:16240; formula H2O2, charge 0; SMILES OO
Reaction SMILES (left to right): CC(C)(COP(=O)([O-])OP(=O)([O-])OC[C@H]1O[C@@H](N2C=NC3=C2N=CN=C3N)[C@H](O)[C@@H]1OP(=O)([O-])[O-])[C@@H](O)C(=O)NCCC(=O)NCCSC(=O)CCCC(=O)[O-].O=O>>CC(C)(COP(=O)([O-])OP(=O)([O-])OC[C@H]1O[C@@H](N2C=NC3=C2N=CN=C3N)[C@H](O)[C@@H]1OP(=O)([O-])[O-])[C@@H](O)C(=O)NCCC(=O)NCCSC(=O)/C=C/CC(=O)[O-].[H]OO[H]
Status: approved, chemically balanced.
Gene Ontology function: GO:0003997 acyl-CoA oxidase activity
Specific form of: a 2,3-saturated acyl-CoA + O2 = a (2E)-enoyl-CoA + H2O2 (RHEA:38959)

Enzymes curated in Swiss-Prot (7 proteins, 7 organisms):
- Bos taurus (Bovine): ACOX1, Peroxisomal acyl-coenzyme A oxidase 1 (Q3SZP5; physiological direction left-to-right; by similarity)
- Cavia porcellus (Guinea pig): ACOX1, Peroxisomal acyl-coenzyme A oxidase 1 (Q9Z1N0; physiological direction left-to-right; by similarity)
- Homo sapiens (Human): ACOX1, Peroxisomal acyl-coenzyme A oxidase 1 (Q15067; physiological direction left-to-right; by similarity)
- Mus musculus (Mouse): Acox1, Peroxisomal acyl-coenzyme A oxidase 1 (Q9R0H0; physiological direction left-to-right; by similarity)
- Phascolarctos cinereus (Koala): ACOX1, Peroxisomal acyl-coenzyme A oxidase 1 (Q8HYL8; physiological direction left-to-right; by similarity)
- Pongo abelii (Sumatran orangutan) (Pongo pygmaeus abelii): ACOX1, Peroxisomal acyl-coenzyme A oxidase 1 (Q5RC19; physiological direction left-to-right; by similarity)
- Rattus norvegicus (Rat): Acox1, Peroxisomal acyl-coenzyme A oxidase 1 (P07872; physiological direction left-to-right; curator inference; PMID:1400324)

Literature: PMID:1400324
